# Transferred to 1.14.19.65
EC 1.14.21.2
Class: Oxidoreductases > Acting on paired donors, with incorporation or reduction of molecular oxygen > With NADH or NADPH as one donor, and the other dehydrogenated

[Comment]
* Transferred entry: (S)-cheilanthifoline synthase. Now EC 1.14.19.65, (S)-cheilanthifoline synthase

[History]
* EC 1.14.21.2 created 2002, modified 2016, deleted 2018
